Text mining of the figure suggests these Homo sapiens genes: IL2, TLR4, VIP, PPARG, IL1B, CALCA, LEP, IFNG, TNF, PTGS2, IL17A, ACE, PLAT, IL6, CCL2, DPP4, IL10
Text mining of the figure suggests these Mus musculus genes: Il2, Tlr4, Vip, Pparg, Il1b, Calca, Lep, Ifng, Tnf, Ptgs2, Il17a, Ace, Plat, Il6, Ccl2, Dpp4, Il10

Caption: Molecular pathway connecting COVID-19 and anxiety. (a) COVID-19-driven pathway influencing anxiety; (b) Anxiety-driven pathway influencing COVID-19. The red arrow symbolizes a positive impact, while the green arrow indicates a negative influence
Paper: Molecular insights into the bidirectional link between anxiety and COVID-19: a combined clinical and bioinformatics approach. Wenjie Huang, et al. Front Psychiatry. 2025;16(NA). PMC12323717, F2
Pathway figure: Molecular pathway connecting COVID-19 and anxiety
